BEND3: pathway-derived functional interactions
Reactome functional interaction network. Organism: Homo sapiens.

- BEND3 is acted on by [expression control] E2F1, GATA2.